Psme2 (MGI:MGI:1096365)
GO-CAM causal activity model. Organism: Mus musculus.

Annotated activities:
- Psme2 acts causally upstream of or within antigen processing and presentation of exogenous antigen [mutant phenotype: PMID 15944286]
- Psme2 has protein binding; input Psme1 [physical interaction: PMID 15944286]
Other statements:
- Psme2 (contributes to endopeptidase activator activity) [direct assay: PMID 15944286]